Organism: Mycobacterium bovis (strain ATCC BAA-935 / AF2122/97)

Sub-pathway: GMP from XMP (L-Gln route)
Step 1 of 1: GMP synthase [glutamine-hydrolyzing], gene guaA (BQ2027_MB3429C), UniProt P0A5A2, EC 6.3.5.2
  XMP + L-glutamine + ATP + H2O = GMP + L-glutamate + AMP + diphosphate + 2 H(+) [RHEA:11680]

Pathway: GMP biosynthesis (purine metabolism) in Mycobacterium bovis (strain ATCC BAA-935 / AF2122/97).
